Mterf1a (MGI:MGI:1918240)
Organism: Mus musculus
Type: Gene Ontology causal activity model

Other statements:
- Mterf1a (located in mitochondrion) [PMID 18614015]